Relations of Homo sapiens LINC01344 in Comparative Toxicogenomics Database, through Pathway Commons

LINC01344 is affected by pentanal [PMID 26079696].